MNXR194609: reaction in the MetaNetX namespace

Reaction: GDP (MNXM1103285) + alpha-D-rhamnosyl-(1->3)-N-acetyl-alpha-D-galactosaminyl-1-diphospho-di-trans,octa-cis-undecaprenol (MNXM1128598) + H(+) (MNXM1) = N-acetyl-alpha-D-galactosaminyl-di-trans,octa-cis-undecaprenyl diphosphate (MNXM1368155) + GDP-alpha-D-rhamnose (MNXM1829)
Mass and charge balanced.
Compounds:
- GDP (MNXM1103285; chebi:58189), C10H12N5O11P2, charge -3, SMILES NC1=NC2=C(N=CN2[C@@H]2O[C@H](COP(=O)([O-])OP(=O)([O-])[O-])[C@@H](O)[C@H]2O)C(=O)N1
- alpha-D-rhamnosyl-(1->3)-N-acetyl-alpha-D-galactosaminyl-1-diphospho-di-trans,octa-cis-undecaprenol (MNXM1128598; chebi:167142), C69H113NO16P2, charge -2, SMILES CC(=O)N[C@H]1[C@@H](OP(=O)([O-])OP(=O)([O-])OC/C=C(/C)CC/C=C(/C)CC/C=C(/C)CC/C=C(/C)CC/C=C(/C)CC/C=C(/C)CC/C=C(/C)CC/C=C(/C)CC/C=C(\C)CC/C=C(\C)CCC=C(C)C)O[C@H](CO)[C@H](O)[C@@H]1O[C@H]1O[C@H](C)[C@@H](O)[C@H](O)[C@@H]1O
- H(+) (MNXM1; mnx:PROTON), H, charge 1, SMILES [H+]
- N-acetyl-alpha-D-galactosaminyl-di-trans,octa-cis-undecaprenyl diphosphate (MNXM1368155; chebi:74214), C63H103NO12P2, charge -2, SMILES CC(=O)N[C@H]1[C@@H](OP(=O)([O-])OP(=O)([O-])OC/C=C(/C)CC/C=C(/C)CC/C=C(/C)CC/C=C(/C)CC/C=C(/C)CC/C=C(/C)CC/C=C(/C)CC/C=C(/C)CC/C=C(\C)CC/C=C(\C)CCC=C(C)C)O[C@H](CO)[C@H](O)[C@@H]1O
- GDP-alpha-D-rhamnose (MNXM1829; chebi:58224), C16H23N5O15P2, charge -2, SMILES C[C@H]1O[C@H](OP(=O)([O-])OP(=O)([O-])OC[C@H]2O[C@@H](N3C=NC4=C3N=C(N)NC4=O)[C@H](O)[C@@H]2O)[C@@H](O)[C@@H](O)[C@@H]1O

The same reaction in each source database:
- Rhea 66496: GDP-alpha-D-rhamnose + N-acetyl-alpha-D-galactosaminyl-di-trans,octa-cis-undecaprenyl diphosphate = alpha-D-rhamnosyl-(1->3)-N-acetyl-alpha-D-galactosaminyl-1-diphospho-di-trans,octa-cis-undecaprenol + GDP + H(+)
